Cryge (MGI:MGI:88525)
Organism: Mus musculus
Type: Gene Ontology causal activity model

Annotated activities:
- Cryge acts causally upstream of or within eye development [mutant phenotype: PMID 15037589]
- Cryge acts causally upstream of or within lens development in camera-type eye (results in development of lens) [mutant phenotype: PMID 8034315]